Curated chemical-gene interactions, Comparative Toxicogenomics Database
Organism: Aquarana catesbeiana

Interactions in context:
- the compound inhibits the reaction [Triiodothyronine metabolite results in increased expression of THRA mRNA] (PMID 15590988)

Compound: Ethinyl Estradiol (MeSH D004997)
